# Enterobacteria phage tail tip assembly protein I
KEGG ortholog K26976
Symbol: I

[Pathways]
  Virion - Bacteriophage lambda (map03258)

[Functional classification]
  KEGG Orthology (KO) > Brite Hierarchies > Viral protein families > Viral proteins
  Viral proteins > dsDNA viruses (phages) > Escherichia phage

[References]
  Katsura I. Morphogenesis of bacteriophage lambda tail. Polymorphism in the assembly of the major tail protein. J Mol Biol 107:307-26 (1976) PMID:1003470
